PER2 (period circadian regulator 2)
Homo sapiens, CollecTRI2

Regulator class: transcription cofactor
Content: signed links from curated resources and from text mining of abstracts (ExTRI2); counts in brackets are statements of an increase or a decrease

Activated targets (56):
- ADAMTS5 (ADAM metallopeptidase with thrombospondin type 1 motif 5): ExTRI2 (2 up, 0 down); PMID 30403881
- AHR (aryl hydrocarbon receptor): ExTRI2; PMID 19038280
- ALPP (alkaline phosphatase, placental): ExTRI2; PMID 37445839
- AMELX (amelogenin X-linked): ExTRI2; PMID 34011974
- APOB (apolipoprotein B): ExTRI2; PMID 32911180
- ARNT (aryl hydrocarbon receptor nuclear translocator): ExTRI2; PMID 19038280
- ATM (ATM serine/threonine kinase): ExTRI2; PMID 27494874
- BAX (BCL2 associated X, apoptosis regulator): ExTRI2 (3 up, 0 down); PMID 30226549, 28535015, 16827798
- BHLHE41 (basic helix-loop-helix family member e41): ExTRI2; PMID 35172136
- BMAL1 (basic helix-loop-helix ARNT like 1): ExTRI2 (9 up, 7 down); PMID 35910841, 25544291, 28862300, 11798163, 34048425, 32329129, 28973913, 34108855 and 9 more
- BNIP3L (BCL2 interacting protein 3 like): ExTRI2; PMID 26311553
- BPIFB1 (BPI fold containing family B member 1): ExTRI2; PMID 35272486
- CAMSAP2 (calmodulin regulated spectrin associated protein family member 2): ExTRI2; PMID 33342769
- CASP3 (caspase 3): ExTRI2; PMID 33244267
- CCNB1 (cyclin B1): ExTRI2; PMID 27494874
- CCNB2 (cyclin B2): ExTRI2; PMID 37215573
- CDC20 (cell division cycle 20): ExTRI2; PMID 37215573
- CHEK2 (checkpoint kinase 2): ExTRI2; PMID 22905719
- CXCR4 (C-X-C motif chemokine receptor 4): ExTRI2; PMID 24621388
- CYP1A2 (cytochrome P450 family 1 subfamily A member 2): ExTRI2; PMID 20472413
- DMP1 (dentin matrix acidic phosphoprotein 1): ExTRI2 (2 up, 0 down); PMID 37445839, 38084142
- DSPP (dentin sialophosphoprotein): ExTRI2 (3 up, 0 down); PMID 37445839, 38084142
- DUSP1 (dual specificity phosphatase 1): ExTRI2; PMID 22504074
- EPHB1 (EPH receptor B1): ExTRI2; PMID 37338051
- ESPL1 (extra spindle pole bodies like 1, separase): ExTRI2; PMID 37215573
- FABP3 (fatty acid binding protein 3): ExTRI2; PMID 24049733
- FLT1 (fms related receptor tyrosine kinase 1): ExTRI2; PMID 23193187
- GYPC (glycophorin C (Gerbich blood group)): ExTRI2; PMID 18589395
- GYS1 (glycogen synthase 1): ExTRI2 (3 up, 0 down); PMID 37660913
- GYS2 (glycogen synthase 2): ExTRI2; PMID 24049741
- GZMB (granzyme B): ExTRI2; PMID 16309885
- HIF1A (hypoxia inducible factor 1 subunit alpha): ExTRI2 (4 up, 0 down); PMID 37215573, 31390562, 28963769
- HMOX1 (heme oxygenase 1): ExTRI2; PMID 32777474
- IDE (insulin degrading enzyme): ExTRI2; PMID 22504074
- IFNG (interferon gamma): ExTRI2 (2 up, 0 down); PMID 16978068, 16861663
- IGF2 (insulin like growth factor 2): ExTRI2; PMID 34009269
- KDR (kinase insert domain receptor): ExTRI2; PMID 23193187
- KLRK1 (killer cell lectin like receptor K1): ExTRI2 (3 up, 0 down); PMID 20030538
- MAOA (monoamine oxidase A): ExTRI2 (2 up, 0 down); PMID 18439826, 19704445
- MMP13 (matrix metallopeptidase 13): ExTRI2 (2 up, 0 down); PMID 30031924, 30403881
- NPAS2 (neuronal PAS domain protein 2): ExTRI2 (2 up, 0 down); PMID 18589395, 29541184
- NR1I3 (nuclear receptor subfamily 1 group I member 3): ExTRI2; PMID 28862300
- PER3 (period circadian regulator 3): ExTRI2; PMID 35910841, 29541184
- POMC (proopiomelanocortin): ExTRI2 (2 up, 1 down); PMID 25727018, 24797626, 20586752
- PPP1R3B (protein phosphatase 1 regulatory subunit 3B): ExTRI2; PMID 24049741
- PRPH (peripherin): ExTRI2; PMID 8798778, 7622044
- RORA (RAR related orphan receptor A): ExTRI2; PMID 29541184
- RUNX2 (RUNX family transcription factor 2): ExTRI2; PMID 26580614
- SLC1A3 (solute carrier family 1 member 3): ExTRI2; PMID 19829696
- STAMBP (STAM binding protein): ExTRI2; PMID 19179447
- TIMP2 (TIMP metallopeptidase inhibitor 2): ExTRI2; PMID 28535015
- TNFRSF14 (TNF receptor superfamily member 14): ExTRI2; PMID 20880056
- TNFRSF1B (TNF receptor superfamily member 1B): ExTRI2; PMID 26311553
- TP53 (tumor protein p53): ExTRI2 (8 up, 2 down); PMID 27036047, 32185221, 28535015, 30226549, 27834218, 32433703, 25103245, 18334030 and 4 more
- UCP1 (uncoupling protein 1): ExTRI2 (2 up, 0 down); PMID 24049733
- WEE1 (WEE1 G2 checkpoint kinase): ExTRI2 (2 up, 0 down); PMID 19106159, 27494874, 20236181

Repressed targets (82):
- LDHA (lactate dehydrogenase A): ExTRI2 (0 up, 2 down); PMID 32615095
- TPI1 (triosephosphate isomerase 1): ExTRI2; PMID 17202855
- CDK6 (cyclin dependent kinase 6): ExTRI2; PMID 27035749
- NUP62 (nucleoporin 62): ExTRI2 (0 up, 2 down); PMID 32284762
- EGR2 (early growth response 2): ExTRI2; PMID 33342769
- MPL (MPL proto-oncogene, thrombopoietin receptor): ExTRI2; PMID 21186050
- MTOR (mechanistic target of rapamycin kinase): ExTRI2 (0 up, 2 down); PMID 32284762
- MYC (MYC proto-oncogene, bHLH transcription factor): ExTRI2 (0 up, 2 down); PMID 28535015, 30226549, 20236181
- ATP1A1 (ATPase Na+/K+ transporting subunit alpha 1): ExTRI2; PMID 28607147
- ALDH3A1 (aldehyde dehydrogenase 3 family member A1): ExTRI2 (1 up, 2 down); PMID 30429219
- WNT7B (Wnt family member 7B): ExTRI2; PMID 35606376
- STEAP4 (STEAP4 metalloreductase): ExTRI2; PMID 33619544
- ID3 (inhibitor of DNA binding 3): ExTRI2 (0 up, 2 down); PMID 35599595
- MDM2 (MDM2 proto-oncogene): ExTRI2; PMID 28535015, 12372299, 16596306, 15817328
- IL6 (interleukin 6): ExTRI2 (0 up, 2 down); PMID 23977055, 33244267
- MTA1 (metastasis associated 1): ExTRI2 (0 up, 2 down); PMID 27082164
- MMP1 (matrix metallopeptidase 1): ExTRI2; PMID 29570674
- MMP2 (matrix metallopeptidase 2): ExTRI2; PMID 28535015
- NCALD (neurocalcin delta): ExTRI2; PMID 33342769
- MAP1LC3B (microtubule associated protein 1 light chain 3 beta): ExTRI2 (1 up, 1 down); PMID 32284762
- AVP (arginine vasopressin): ExTRI2; PMID 18355404
- MC2R (melanocortin 2 receptor): ExTRI2; PMID 33509094
- CHI3L1 (chitinase 3 like 1): ExTRI2; PMID 33328329
- STAR (steroidogenic acute regulatory protein): ExTRI2 (1 up, 1 down); PMID 21819971, 25421094
- PPARA (peroxisome proliferator activated receptor alpha): ExTRI2; PMID 36285301
- PIK3CA (phosphatidylinositol-4,5-bisphosphate 3-kinase catalytic subunit alpha): ExTRI2 (0 up, 2 down); PMID 32284762, 20030538
- CTNNB1 (catenin beta 1): ExTRI2 (1 up, 4 down); PMID 27662578, 34011974, 20042409, 19010825
- PKLR (pyruvate kinase L/R): ExTRI2; PMID 33342769
- NHERF1 (NHERF family PDZ scaffold protein 1): ExTRI2; PMID 29899468
- TNF (tumor necrosis factor): ExTRI2 (0 up, 3 down); PMID 23977055, 22261359, 33244267
- ABCB1 (ATP binding cassette subfamily B member 1): ExTRI2; PMID 33244267
- CRY2 (cryptochrome circadian regulator 2): ExTRI2 (1 up, 2 down); PMID 35910841, 37724597, 36993226, 29541184, 25994100
- NR1D1 (nuclear receptor subfamily 1 group D member 1): ExTRI2 (1 up, 3 down); PMID 34887762, 30326159, 23299500, 29541184, 17144790
- TWIST1 (twist family bHLH transcription factor 1): ExTRI2, TRRUST, SIGNOR (0 up, 6 down); PMID 23836662
- PRG4 (proteoglycan 4): ExTRI2; PMID 33342769
- SHTN1 (shootin 1): ExTRI2; PMID 33619544
- SREBF1 (sterol regulatory element binding transcription factor 1): ExTRI2; PMID 35997288
- LHCGR (luteinizing hormone/choriogonadotropin receptor): ExTRI2 (1 up, 1 down); PMID 21819971, 28213822
- CYP1A1 (cytochrome P450 family 1 subfamily A member 1): ExTRI2 (2 up, 2 down); PMID 17715397, 20371273, 19038280
- TPO (thyroid peroxidase): ExTRI2; PMID 21186050
- CYP3A4 (cytochrome P450 family 3 subfamily A member 4): ExTRI2; PMID 36036424
- CD44 (CD44 molecule (IN blood group)): ExTRI2; PMID 30226549
- PKM (pyruvate kinase M1/2): ExTRI2 (0 up, 2 down); PMID 32615095
- CDH1 (cadherin 1): ExTRI2 (0 up, 4 down); PMID 26898709, 33244267
- PPARG (peroxisome proliferator activated receptor gamma): ExTRI2 (1 up, 1 down); PMID 21035761, 34011974
- IL23R (interleukin 23 receptor): ExTRI2; PMID 26291684
- SNAI1 (snail family transcriptional repressor 1): ExTRI2 (0 up, 2 down); PMID 23836662, 35220799
- CDK4 (cyclin dependent kinase 4): ExTRI2; PMID 27035749
- CPA6 (carboxypeptidase A6): ExTRI2; PMID 33342769
- CDKN2A (cyclin dependent kinase inhibitor 2A): ExTRI2 (0 up, 2 down); PMID 26961881, 27035749
- BCL2L1 (BCL2 like 1): ExTRI2 (0 up, 2 down); PMID 21186050, 16827798
- VEGFA (vascular endothelial growth factor A): ExTRI2 (0 up, 3 down); PMID 28963769, 28535015, 14612524, 30226549, 20236181, 21182399
- LCN2 (lipocalin 2): ExTRI2; PMID 33342769
- COL1A1 (collagen type I alpha 1 chain): ExTRI2 (1 up, 1 down); PMID 37445839, 22261359
- UCP2 (uncoupling protein 2): ExTRI2; PMID 19056852
- SERPINE1 (serpin family E member 1): ExTRI2, NTNU Curated (0 up, 8 down); PMID 20969520, 19168071, 11018023
- BMAL2 (basic helix-loop-helix ARNT like 2): ExTRI2; PMID 19605937
- FN1 (fibronectin 1): ExTRI2; PMID 20236181
- CYP2D6 (cytochrome P450 family 2 subfamily D member 6 (gene/pseudogene)): ExTRI2; PMID 36036424
- AKT1 (AKT serine/threonine kinase 1): ExTRI2 (1 up, 5 down); PMID 22905719, 34011974, 30013663, 33244267, 32284762
- E2F1 (E2F transcription factor 1): ExTRI2; PMID 27035749
- SOX9 (SRY-box transcription factor 9): ExTRI2 (0 up, 2 down); PMID 30031924, 30403881
- CYP19A1 (cytochrome P450 family 19 subfamily A member 1): ExTRI2 (1 up, 1 down); PMID 21819971, 28213822
- CCND1 (cyclin D1): ExTRI2; PMID 12372299, 15817328, 16596306, 18334030, 21818120
- BCL2 (BCL2 apoptosis regulator): ExTRI2 (0 up, 4 down); PMID 28535015, 30013663, 25628599, 21186050
- PCNA (proliferating cell nuclear antigen): ExTRI2 (0 up, 3 down); PMID 17589433, 31728273, 27035749
- SIRT1 (sirtuin 1): ExTRI2; PMID 27346580
- BECN1 (beclin 1): ExTRI2 (0 up, 2 down); PMID 32284762
- TIMP1 (TIMP metallopeptidase inhibitor 1): ExTRI2; PMID 22261359
- CYP1B1 (cytochrome P450 family 1 subfamily B member 1): ExTRI2 (0 up, 2 down); PMID 19038280, 17715397
- TGFB1 (transforming growth factor beta 1): ExTRI2; PMID 22261359
- HK2 (hexokinase 2): ExTRI2 (0 up, 2 down); PMID 32615095
- CLOCK (clock circadian regulator): ExTRI2 (0 up, 10 down); PMID 35910841, 18662546, 22504074, 34048425, 19056852, 20840750, 22080784, 27346580 and 6 more
- OXT (oxytocin/neurophysin I prepropeptide): ExTRI2; PMID 21264262
- GCK (glucokinase): ExTRI2; PMID 37093431
- PTK2B (protein tyrosine kinase 2 beta): ExTRI2; PMID 30013663
- CCN2 (cellular communication network factor 2): ExTRI2 (2 up, 3 down); PMID 27662578
- SNAI2 (snail family transcriptional repressor 2): ExTRI2, TRRUST, SIGNOR (0 up, 6 down); PMID 23836662
- CDKN1A (cyclin dependent kinase inhibitor 1A): ExTRI2 (0 up, 2 down); PMID 21818120, 25411341, 27035749
- CD274 (CD274 molecule): ExTRI2 (0 up, 3 down); PMID 37914384
- KLF5 (KLF transcription factor 5): ExTRI2; PMID 33619544
- TTC29 (tetratricopeptide repeat domain 29): ExTRI2; PMID 33342769

Targets with no sign in the literature, given a positive sign by the database's default rules (33):
- AANAT (aralkylamine N-acetyltransferase): ExTRI2; PMID 15994025
- AQP4 (aquaporin 4): ExTRI2; PMID 37802998
- CCL5 (C-C motif chemokine ligand 5): ExTRI2; PMID 32329129
- CCNA2 (cyclin A2): ExTRI2; PMID 12372299, 16596306, 15817328
- CDKN1B (cyclin dependent kinase inhibitor 1B): ExTRI2; PMID 21818120
- CERS2 (ceramide synthase 2): ExTRI2; PMID 21773940
- CHKA (choline kinase alpha): ExTRI2; PMID 27035749
- CRY1 (cryptochrome circadian regulator 1): ExTRI2; PMID 35910841, 17996461, 34981025
- CSNK1E (casein kinase 1 epsilon): ExTRI2; PMID 24985607
- CYP2E1 (cytochrome P450 family 2 subfamily E member 1): ExTRI2; PMID 31376085
- DBP (D-box binding PAR bZIP transcription factor): ExTRI2; PMID 19106159
- DRD2 (dopamine receptor D2): ExTRI2; PMID 22832851
- EEF1A2 (eukaryotic translation elongation factor 1 alpha 2): ExTRI2; PMID 16629904
- ESR1 (estrogen receptor 1): ExTRI2; PMID 17599055
- GADD45A (growth arrest and DNA damage inducible alpha): ExTRI2; PMID 16596306, 15817328, 12372299
- GATA3 (GATA binding protein 3): ExTRI2; PMID 32613762
- HCST (hematopoietic cell signal transducer): ExTRI2; PMID 20030538
- KCNJ10 (potassium inwardly rectifying channel subfamily J member 10): ExTRI2; PMID 28460049
- KRAS (KRas proto-oncogene, GTPase): ExTRI2; PMID 27494874
- MAP2K1 (mitogen-activated protein kinase kinase 1): ExTRI2; PMID 20030538
- MAPK1 (mitogen-activated protein kinase 1): ExTRI2; PMID 20030538
- NPY1R (neuropeptide Y receptor Y1): ExTRI2; PMID 31689297
- NR0B2 (nuclear receptor subfamily 0 group B member 2): ExTRI2; PMID 20030538
- NR1D2 (nuclear receptor subfamily 1 group D member 2): ExTRI2; PMID 17144790
- PAK1 (p21 (RAC1) activated kinase 1): ExTRI2; PMID 20030538
- PER1 (period circadian regulator 1): ExTRI2; PMID 10408444
- PTGS2 (prostaglandin-endoperoxide synthase 2): ExTRI2; PMID 24994935
- RAC1 (Rac family small GTPase 1): ExTRI2; PMID 20030538
- SLC17A7 (solute carrier family 17 member 7): ExTRI2; PMID 16595674
- SULT1E1 (sulfotransferase family 1E member 1): ExTRI2; PMID 34887762
- UGT1A1 (UDP glucuronosyltransferase family 1 member A1): ExTRI2; PMID 34887762
- UGT1A9 (UDP glucuronosyltransferase family 1 member A9): ExTRI2; PMID 34887762
- VAV1 (vav guanine nucleotide exchange factor 1): ExTRI2; PMID 20030538
